Pathway: L-proline biosynthesis
Organism: Brucella melitensis biotype 1 (strain ATCC 23456 / CCUG 17765 / NCTC 10094 / 16M)

Class: Amino-acid biosynthesis

Sub-pathway: L-glutamate 5-semialdehyde from L-glutamate
Step 1 of 2: Glutamate 5-kinase, gene proB (BMEI0207), UniProt P65790, EC 2.7.2.11
  L-glutamate + ATP = L-glutamyl 5-phosphate + ADP [RHEA:14877]
  Location: Cytoplasm
  Evidence for the pathway: by sequence model
Step 2 of 2: Gamma-glutamyl phosphate reductase, gene proA (BMEI0208), UniProt Q8YJ78, EC 1.2.1.41
  L-glutamate 5-semialdehyde + phosphate + NADP(+) = L-glutamyl 5-phosphate + NADPH + H(+) [RHEA:19541]
  Location: Cytoplasm
  Evidence for the pathway: by sequence model

Sub-pathway: L-proline from L-ornithine
Step 1 of 1: Ornithine cyclodeaminase, gene ocd (BMEII0397), UniProt Q8YCY1, EC 4.3.1.12
  L-ornithine = L-proline + NH4(+) [RHEA:24368]
  Cofactors: NAD(+)
  Evidence for the pathway: by similarity
